Warfarin (INN)
KEGG drug D08682
Also called: Warfarine; Choice (TN)

Properties
  Formula: C19H16O4
  Exact mass: 308.1049
  Mol weight: 308.33

Efficacy
  Anticoagulant, Vitamin K antagonist

Targets
  VKORC1
  NQO1

Pathways of the targets
  Ubiquinone and other terpenoid-quinone biosynthesis (hsa00130)

Metabolism
  Enzyme: CYP2C9

Class
  Blood modifier agent
  DG01950  Antithrombotic agent
  DG01708  Coumarin anticoagulant
  DG01760  Warfarin and analog
  Metabolizing enzyme substrate
  DG01642  CYP2C9 substrate

Classification
  Anatomical Therapeutic Chemical (ATC) classification > B BLOOD AND BLOOD FORMING ORGANS > B01 ANTITHROMBOTIC AGENTS > B01A ANTITHROMBOTIC AGENTS > B01AA Vitamin K antagonists > B01AA03 Warfarin
  Drug groups > Blood modifier agent > DG01950  Antithrombotic agent > DG01708  Coumarin anticoagulant > DG01760  Warfarin and analog > DG00149  Warfarin
  Drug groups > Metabolizing enzyme substrate > DG01642  CYP2C9 substrate > DG00149  Warfarin
  Target-based classification of drugs > Enzymes > Oxidoreductases (EC1) > NAD(P)H dehydrogenase > NQO1
  Target-based classification of drugs > Enzymes > Oxidoreductases (EC1) > Vitamin-K-epoxide reductase > VKORC1
  Drug metabolizing enzymes and transporters [br08309.html] > Drug metabolizing enzymes

Comment
  Coumarin derivative
  Same as: C01541
  ATC code: B01AA03
  Chemical structure group: DG00149
  Product (DG00149): D00564<US> D01280<JP>

Cross-references
  CAS: 81-81-2
  PubChem: 96025365
  ChEBI: 10033
  LigandBox: D08682
  J-GLOBAL: J3.862H J489.785D
